Regulon: TPP regulon
Species: Clostridium perfringens ATCC 13124
Database: RegPrecise 3
Biological process: Thiamine biosynthesis
Effector: Thiamine pyrophosphate
Regulator family: RF00059
Regulog: TPP - Clostridiaceae
Regulator type: RNA regulatory element
Size: 12 genes in 5 operons
Method: comparative genomics reconstruction; positions are relative to the first gene's start codon

Regulated operons:
- thiD-thiM-thiE. Element: AAAAAATAGCTAGGG... at -184 (score 74). Genes: thiD (CPF_1545): Phosphomethylpyrimidine kinase (EC 2.7.4.7); thiM (CPF_1544): Hydroxyethylthiazole kinase (EC 2.7.1.50); thiE (CPF_1543): Thiamin-phosphate pyrophosphorylase (EC 2.5.1.3).
- thiT. Element: TCATGTGCTAGGGGT... at -194 (score 77). Genes: thiT (CPF_1622): Substrate-specific component ThiT of thiamin ECF transporter.
- thiC. Element: GTAAGTGCTAGGGGT... at -253 (score 78.8). Genes: thiC (CPF_0670): Thiamine biosynthesis protein ThiC.
- thiS-thiF-thiG-thiH-thiE. Element: AAGATATTGCTAGGG... at -232 (score 70.2). Genes: thiS (CPF_1856): thiamine biosynthesis protein ThiS; thiF (CPF_1855): Sulfur carrier protein adenylyltransferase ThiF; thiG (CPF_1854): Thiazole biosynthesis protein ThiG; thiH (CPF_1853): Thiazole biosynthesis protein ThiH; thiE (CPF_1852): Thiamin-phosphate pyrophosphorylase (EC 2.5.1.3).
- tenA-thiT. Element: ACTTTATAGCTAGGG... at -321 (score 71). Genes: tenA (CPF_2870): Thiaminase II (EC 3.5.99.2); thiT (CPF_2869): Substrate-specific component ThiT of thiamin ECF transporter.
